(2R,3S)-4-(phosphonatooxy)butane-1,2,3-triol (cpd33341) in ModelSEED biochemistry

formula C4H9O7P, charge -2, mass 200.085; SMILES O=P([O-])([O-])OC[C@H](O)[C@H](O)CO; InChIKey QRDCEYBRRFPBMZ-DMTCNVIQSA-L

Synonyms: (2S,3R)-2,3,4-trihydroxybutyl phosphate; D-erythritol 1-phosphate; L-erythritol 4-phosphate

MetaCyc CPD-19138; ChEBI 131849

Formed in:
- ATP + Phycite <=> ADP + H+ + (2R,3S)-4-(phosphonatooxy)butane-1,2,3-triol (rxn41224, EC 2.7.1.215)
Consumed in:
- NADP + (2R,3S)-4-(phosphonatooxy)butane-1,2,3-triol <=> NADPH + H+ + (3R)-3,4-dihydroxy-1-(phosphonatooxy)butan-2-one (rxn42315, EC 1.1.1.402)